Increase, Orofacial clefting
Key event 2042, AOP-Wiki

Level of organisation: Individual
Component: process Cleft palate (HP:0000175), action increased
Component: process cleft upper lip (MP:0005170), action increased
Upstream events: Antagonism, Smoothened receptor; Decrease, facial prominence outgrowth
Taxa (evidence): Vertebrates
Life stages: Embryo (high)
Sex: Unspecific

Part of:
- Antagonism of Smoothened receptor leading to orofacial clefting (AOP 460, as adverse outcome)
- Decrease, GLI1/2 target gene expression leads to orofacial clefting (AOP 491, as adverse outcome)
- Decrease, cholesterol synthesis leads to orofacial clefting (AOP 502, as adverse outcome)

How it works:
Orofacial clefts (OFC) are one of the most common birth defects. Orofacial clefts are commonly divided on the anatomy they affect by clefts of the lip and/or palate (CL/P) and those of the palate only (CPO) (Murray 2002). Clefts can also be classified as either syndromic when they occur with other physical or developmental anomalies or nonsydromic in the absence of other symptoms (Stanier and Moore 2004). Like most births, the etiology of OFCs are complex and include a combination of genetic and chemical factors (Lipinski and Bushman 2010, Heyne, Melberg et al. 2015). Orofacial development is tightly regulated by multiple signaling pathways and genes including: fibroblast growth factors (Fgfs), Sonic Hedgehog (shh), bone morphogenic protein (Bmp), transforming growth factor beta (Tgf- β) and transcription factors including Dlx, Pitx, Hox, Gli and T-box (Stanier and Moore 2004). Orofacial development requires precise cell migration, growth, differentiation and apoptosis to create the needed orofacial structures from the oropharyngeal membrane (Jugessur and Murray 2005). During the sixth week of human embryogenesis the medial nasal prominences merge to form the primary palate and the upper lip. The mandibular prominences merge across the midline to produce the lower jaw and lip. Development of the secondary palate begins in the sixth week where the palatal shelves extend internally to the maxillary processes. The shelves then elevate above the tongue and grow towards each other until contact occurs. During weeks 7-8 the medial edges of the palatal shelves fuse through as series of epithelial-mesenchyme transition (EMT) and apoptosis(Jugessur and Murray 2005, Zhang, Tian et al. 2016). Disruption to the complex processes required for proper orofacial development can occur both through genetic factors and environmental (i.e. chemical) exposure by causing disruption to one or multiple steps of orofacial development resulting in OFC.

How it is measured or detected:
- OFC can be visually observed both in humans and in animals. It can be classified by which tissues (e.g.cleft lip and palate) are effected and its’ severity (complete/incomplete, unilateral/bilateral). Techniques such as the revised Smith-modified Kernahan ‘Y’ classification can be used describe the type, location, and extent of OFC deformities (Khan, Ullah et al. 2013).

Taxonomic applicability:
- Sex- OFC can occur for all sexes. Differences in incidence between males and females have been found however a clear understanding of what causes this difference is not understood. Cleft lip with or without cleft palate is more common in males while cleft palate only is more common for females (Barbosa Martelli, Machado et al. 2012).
- Life stages- Orofacial development and any disruption leading to clefting occurs early in embryonic development. This begins between the 6th and 12th week of pregnancy in humans and between day 10.0 and 15 in mice (Okuhara and Iseki 2012).
- Taxonomic- Orofacial development occurs in all vertebrates.

References:
Barbosa Martelli, D. R., R. A. Machado, M. S. Oliveira Swerts, L. A. Mendes Rodrigues, S. N. de Aquino and H. M. Júnior (2012). "Non sindromic cleft lip and palate: relationship between sex and clinical extension." Brazilian Journal of Otorhinolaryngology 78(5): 116-120.
Heyne, G. W., C. G. Melberg, P. Doroodchi, K. F. Parins, H. W. Kietzman, J. L. Everson, L. J. Ansen-Wilson and R. J. Lipinski (2015). "Definition of critical periods for Hedgehog pathway antagonist-induced holoprosencephaly, cleft lip, and cleft palate." PLoS One 10(3): e0120517.
Jugessur, A. and J. C. Murray (2005). "Orofacial clefting: recent insights into a complex trait." Curr Opin Genet Dev 15(3): 270-278.
Khan, M., H. Ullah, S. Naz, T. Iqbal, T. Ullah, M. Tahir and O. Ullah (2013). "A revised classification of the cleft lip and palate." Can J Plast Surg 21(1): 48-50.
Lipinski, R. J. and W. Bushman (2010). "Identification of Hedgehog signaling inhibitors with relevant human exposure by small molecule screening." Toxicol In Vitro 24(5): 1404-1409.
Murray, J. C. (2002). "Gene/environment causes of cleft lip and/or palate." Clin Genet 61(4): 248-256.
Okuhara, S. and S. Iseki (2012). "Epithelial integrity in palatal shelf elevation." Japanese Dental Science Review 48(1): 18-22.
Stanier, P. and G. E. Moore (2004). "Genetics of cleft lip and palate: syndromic genes contribute to the incidence of non-syndromic clefts." Hum Mol Genet 13 Spec No 1: R73-81.
Zhang, J., X.-J. Tian and J. Xing (2016). "Signal Transduction Pathways of EMT Induced by TGF-β, SHH, and WNT and Their Crosstalks." Journal of clinical medicine 5(4): 41.